Reaction: Isopentenyl diphosphate + trans,trans-Farnesyl diphosphate <-> Diphosphate + trans,trans,cis-Geranylgeranyl diphosphate (SABIO-RK)